Clec4d (MGI:MGI:1298389)
Organism: Mus musculus
Type: Gene Ontology causal activity model

Annotated activities:
- Clec4d has immunoglobulin receptor binding; input Fcer1g [physical interaction: PMID 23602766]
- Clec4d acts causally upstream of or within Fc-gamma receptor signaling pathway [direct assay: PMID 23602766]
- Clec4d acts causally upstream of or within innate immune response [mutant phenotype: PMID 23602766]
- Clec4d acts causally upstream of or within adaptive immune response [mutant phenotype: PMID 23602766]
- Clec4d acts causally upstream of or within T cell differentiation involved in immune response [mutant phenotype: PMID 23602766]
- Clec4d acts causally upstream of or within defense response to bacterium [mutant phenotype: PMID 23602766]
Other statements:
- Clec4d (located in plasma membrane) [direct assay: PMID 23602766]